unm_swuv18b (ZFIN:ZDB-GENE-150729-20)
GO-CAM causal activity model. Organism: Danio rerio.

Annotated activities:
- ZDB-GENE-150729-20 acts causally upstream of or within liver development [mutant phenotype: PMID 25824031]
- ZDB-GENE-150729-20 acts causally upstream of or within digestive tract development [mutant phenotype: PMID 25824031]